# Sodium/potassium-transporting ATPase subunit beta-3 (gene ATP1B3, UniProt P54709, HMDBP01199, locus 3q23); also called ATPB-3, CD298 antigen, Sodium/potassium-dependent ATPase subunit beta-3

Organism: Homo sapiens
Type: enzyme
Location: Melanosome; Membrane; Single-pass type II membrane protein
General function: Involved in sodium:potassium-exchanging ATPase activity
Specific function: This is the non-catalytic component of the active enzyme, which catalyzes the hydrolysis of ATP coupled with the exchange of Na(+) and K(+) ions across the plasma membrane. The exact function of the beta-3 subunit is not known
Domains: Na_K-ATPase (PF00287)

## Pathways
3-Methylthiofentanyl Action Pathway (SMP00679); Acebutolol Action Pathway (SMP00296); Alfentanil Action Pathway (SMP00413); Alprenolol Action Pathway (SMP00297); Alvimopan Action Pathway (SMP00685); Amiloride Action Pathway (SMP00133); Amiodarone Action Pathway (SMP00665); Amlodipine Action Pathway (SMP00376); Anileridine Action Pathway (SMP00674); Arbutamine Action Pathway (SMP00664); Atenolol Action Pathway (SMP00298); Bendroflumethiazide Action Pathway (SMP00090); Benzocaine Action Pathway (SMP00392); Betaxolol Action Pathway (SMP00299); Bevantolol Action Pathway (SMP00668); Bisoprolol Action Pathway (SMP00300); Blue diaper syndrome (SMP00583); Bopindolol Action Pathway (SMP00657); Bumetanide Action Pathway (SMP00088); Bupivacaine Action Pathway (SMP00393); Bupranolol Action Pathway (SMP00670); Buprenorphine Action Pathway (SMP00684); Carfentanil Action Pathway (SMP00414); Carteolol Action Pathway (SMP00658); Carvedilol Action Pathway (SMP00367); Chloroprocaine Action Pathway (SMP00394); Chlorothiazide Action Pathway (SMP00078); Chlorthalidone Action Pathway (SMP00122); Citalopram Action Pathway (SMP00424); Cocaine Action Pathway (SMP00395); Codeine Action Pathway (SMP00405); Cyclothiazide Action Pathway (SMP00103); Cystinuria (SMP00723); Desipramine Action Pathway (SMP00423); Dezocine Action Pathway (SMP00676); Dibucaine Action Pathway (SMP00396); Dihydromorphine Action Pathway (SMP00689); Diltiazem Action Pathway (SMP00359); Dimethylthiambutene Action Pathway (SMP00680); Diphenoxylate Action Pathway (SMP00675); Disopyramide Action Pathway (SMP00325); Dobutamine Action Pathway (SMP00662); Epinephrine Action Pathway (SMP00661); Eplerenone Action Pathway (SMP00135); Escitalopram Action Pathway (SMP00425); Esmolol Action Pathway (SMP00301); Ethacrynic Acid Action Pathway (SMP00097); Ethylmorphine Action Pathway (SMP00681); Felodipine Action Pathway (SMP00377); Fentanyl Action Pathway (SMP00415); Flecainide Action Pathway (SMP00331); Fluoxetine Action Pathway (SMP00426); Fosphenytoin (Antiarrhythmic) Action Pathway (SMP00326); Furosemide Action Pathway (SMP00115); Glucose Transporter Defect (SGLT2) (SMP00184); Hartnup Disorder (SMP00189); Heroin Action Pathway (SMP00407); Hydrochlorothiazide Action Pathway (SMP00100); Hydrocodone Action Pathway (SMP00411); Hydroflumethiazide Action Pathway (SMP00108); Hydromorphone Action Pathway (SMP00410); Ibutilide Action Pathway (SMP00332); Iminoglycinuria (SMP00193); Imipramine Action Pathway (SMP00422); Indapamide Action Pathway (SMP00110); Isoprenaline Action Pathway (SMP00663); Isradipine Action Pathway (SMP00378); Ketobemidone  Action Pathway (SMP00690); Kidney Function (SMP00483); Labetalol Action Pathway (SMP00368); Lactose Degradation (SMP00457); Lactose Intolerance (SMP00458); Levallorphan Action Pathway (SMP00683); Levobunolol Action Pathway (SMP00666); Levobupivacaine Action Pathway (SMP00397); Levomethadyl Acetate Action Action Pathway (SMP00677); Levorphanol Action Pathway (SMP00673); Lidocaine (Antiarrhythmic) Action Pathway (SMP00328); Lidocaine (Local Anaesthetic) Action Pathway (SMP00398); Lysinuric Protein Intolerance (SMP00197); Lysinuric protein intolerance (LPI) (SMP00585); Mepivacaine Action Pathway (SMP00399); Methadone Action Pathway (SMP00408); Methadyl Acetate Action Pathway (SMP00678); Methyclothiazide Action Pathway (SMP00081); Metipranolol Action Pathway (SMP00667); Metolazone Action Pathway (SMP00105); Metoprolol Action Pathway (SMP00302); Mexiletine Action Pathway (SMP00329); Morphine Action Pathway (SMP00406); Muscle/Heart Contraction (SMP00588); Nadolol Action Pathway (SMP00303); Nalbuphine Action Pathway (SMP00691); Naloxone Action Pathway (SMP00688); Naltrexone Action Pathway (SMP00687); Nebivolol Action Pathway (SMP00366); Nicotine Action Pathway (SMP00431); Nifedipine Action Pathway (SMP00379); Nimodipine Action Pathway (SMP00380); Nisoldipine Action Pathway (SMP00381); Nitrendipine Action Pathway (SMP00382); Oxprenolol Action Pathway (SMP00304); Oxybuprocaine Action Pathway (SMP00400); Oxycodone Action Pathway (SMP00409); Oxymorphone Action Pathway (SMP00412); Penbutolol Action Pathway (SMP00305); Pentazocine Action Pathway (SMP00686); Phenytoin (Antiarrhythmic) Action Pathway (SMP00327); Pindolol Action Pathway (SMP00306); Polythiazide Action Pathway (SMP00080); Practolol Action Pathway (SMP00669); Prilocaine Action Pathway (SMP00401); Procainamide (Antiarrhythmic) Action Pathway (SMP00324); Procaine Action Pathway (SMP00402); Proparacaine Action Pathway (SMP00403); Propoxyphene Action Pathway (SMP00672); Propranolol Action Pathway (SMP00307); Quinethazone Action Pathway (SMP00091); Quinidine Action Pathway (SMP00323); Remifentanil Action Pathway (SMP00416); Ropivacaine Action Pathway (SMP00404); Sotalol Action Pathway (SMP00660); Spironolactone Action Pathway (SMP00134); Sufentanil Action Pathway (SMP00417); Timolol Action Pathway (SMP00659); Tocainide Action Pathway (SMP00330); Torsemide Action Pathway (SMP00118); Tramadol Action Action Pathway (SMP00671); Trehalose Degradation (SMP00467); Triamterene Action Pathway (SMP00132); Trichlormethiazide Action Pathway (SMP00121); Verapamil Action Pathway (SMP00375)

## Associated metabolites
Adenosine triphosphate; Magnesium; Potassium; Sodium; ADP; Phosphate; Water

## Gene Ontology
Component: membrane; cell part
Function: substrate-specific transmembrane transporter activity; transmembrane transporter activity; ion transmembrane transporter activity; cation transmembrane transporter activity; inorganic cation transmembrane transporter activity; monovalent inorganic cation transmembrane transporter activity; sodium:potassium-exchanging atpase activity; potassium ion transmembrane transporter activity; potassium-transporting atpase activity; transporter activity
Process: nucleoside phosphate metabolic process; metabolic process; nucleotide metabolic process; cellular nitrogen compound metabolic process; nitrogen compound metabolic process; atp biosynthetic process; nucleobase, nucleoside and nucleotide metabolic process; nucleobase, nucleoside, nucleotide and nucleic acid metabolic process; sodium ion transport; purine nucleoside triphosphate biosynthetic process; purine ribonucleoside triphosphate biosynthetic process; purine nucleotide metabolic process; establishment of localization; transport; ion transport; cation transport; monovalent inorganic cation transport; potassium ion transport; purine nucleotide biosynthetic process

## References
PMID 15489334, PMID 17081065, PMID 12754519, PMID 8798450, PMID 9457675